Category: Amidation
Organism: Homo sapiens
Source: UniProt keyword, keyword

Members (50):
1. ADCYAP1, ADM, ADM2, AVP, CALCA, CALCB, CCK, CHGA, CRH, FAM237A, FAM237B, GAST, GCG, GHRH, GHRL, GNRH1, GNRH2, GRP, HCRT, IAPP, KISS1, NMB, NMS, NMU, NPFF, NPVF, NPY, OSTN, OXT, P22103, PMCH, POMC, PPY, PRLH, PYY, QRFP, SCT, SMIM20, SORBS2, SPX, SST, TAC1, TAC3, TAC4, TOR2A, TRH, UCN, UCN3, VGF, VIP